Automatic matches of the figure's words to Homo sapiens gene names (unchecked): SPX, TCOF1, SULT1A1

Caption: Model of proposed pathways regulating the evoked response to cell wall antibiotic encounter. Stk1/Stp, serine/threonine kinase-phosphatase sensor; RNAP, RNA polymerase. The dashed arrow denotes the presumptive pathway leading to Spx protein stabilization.
Paper: The Staphylococcus aureus Thiol/Oxidative Stress Global Regulator Spx Controls trfA, a Gene Implicated in Cell Wall Antibiotic Resistance. Ambre Jousselin, et al. Antimicrob Agents Chemother. 2013 Jul;57(7):3283-3292. PMC3697328, F7
Pathway figure: Model of proposed pathways regulating the evoked response to cell wall antibiotic encounter
